Organism: Staphylococcus aureus (strain NCTC 8325 / PS 47)

Sub-pathway: 7,8-dihydroneopterin triphosphate from GTP
Step 1 of 1: GTP cyclohydrolase FolE2, gene folE2 (SAOUHSC_00549), UniProt Q2G0L1, EC 3.5.4.16
  GTP + H2O = 7,8-dihydroneopterin 3'-triphosphate + formate + H(+) [RHEA:17473]
  Evidence for the pathway: by sequence model

Pathway: 7,8-dihydroneopterin triphosphate biosynthesis (cofactor biosynthesis) in Staphylococcus aureus (strain NCTC 8325 / PS 47).
